MNXR190705: aerobactin reductase

Reaction: 2 aerobactin (MNXM1101938) + 2 Fe(2+) (MNXM1370983) + riboflavin (MNXM270) = 2 Aerobactin (MNXM1101940) + 4a,5-dihydroriboflavin (MNXM727501)
Not balanced or not checked.
Compounds:
- aerobactin (MNXM1101938; chebi:58396), C22H33N4O13, charge -3, SMILES CC(=O)N(O)CCCC[C@H](NC(=O)CC(O)(CC(=O)N[C@@H](CCCCN(O)C(C)=O)C(=O)[O-])C(=O)[O-])C(=O)[O-]
- Fe(2+) (MNXM1370983; chebi:29033), Fe, charge 2, SMILES [Fe+2]
- riboflavin (MNXM270; chebi:57986), C17H19N4O6, charge -1, SMILES CC1=C(C)C=C2C(=C1)N=C1C(=O)[N-]C(=O)N=C1N2C[C@H](O)[C@H](O)[C@H](O)CO
- Aerobactin (MNXM1101940; seedM:cpd03294), C22H33FeN4O13, charge -3, SMILES CC(=O)N(O)CCCC[C@H](NC(=O)CC(O)(CC(=O)N[C@@H](CCCCN(O)C(C)=O)C(=O)[O-])C(=O)[O-])C(=O)[O-].[Fe]
- 4a,5-dihydroriboflavin (MNXM727501; chebi:8798), C17H22N4O6, charge 0, SMILES CC1=C(C)C=C2C(=C1)NC1C(=O)NC(=O)N=C1N2C[C@H](O)[C@H](O)[C@H](O)CO

The same reaction in each source database:
- ModelSEED rxn08147 (aerobactin reductase; ARBTNR3): Reduced riboflavin + 2 Aerobactin = 2 H+ + Riboflavin + 2 Fe+2 + 2 aerobactin minus Fe3
